Protein complexes predicted from mass spectrometry experiments, hu.MAP 3.0, confidence level 6 of 6 (1 is the highest)
Organism: Homo sapiens
Each line gives the genes, then the name.

GSR, CA2, TPI1 -> Complex 12401.1
ANKK1, SELENOO, CATSPERZ -> Complex 12402.1
DXO, TTC38, ARMC5 -> Complex 12403.1
HAAO, MTAP -> Complex 12404.1
S100A13, RANBP3, SCRT2 -> Complex 12405.1
SSTR5, HOXD12, NHLH2, KLRB1, ARFGEF1 -> Complex 12406.1
GCLC, GCLM, MTPN, RCC2 -> Complex 12407.1
VSIG8, IDO1, OXCT1, OR51E2 -> Complex 12408.1
GMFB, PDCD6IP, JPT2 -> Complex 12409.1
ABCB1, CCR6, TAS2R19 -> Complex 12410.1
EXT2, INVS -> Complex 12411.1
NDUFS1, METTL2A, Q96LI6, ZMAT2, ABHD10 -> Complex 12412.1
INKA1, LIME1, CALHM2, PRND -> Complex 12413.1
ACO1, CIART, RBP7, REXO2, HEBP2 -> Complex 12414.1
SUOX, COX17, CHCHD5, ZMAT4 -> Complex 12415.1
CORT, HS3ST1, VGF, B4GALT5, NXPH2, VIP, CSF2, BMP4, PMCH, IL10, NMU, IFNE, NPW, TAS1R2, ST8SIA2, CGREF1, IL20 -> Complex 12416.1
DNPH1, FOSL1, KCNRG, CABP5 -> Complex 12417.1
MSMB, EPB42, RASD2, SLC4A7 -> Complex 12418.1
AVIL, VIL1, SP4, VRK3, PRR22 -> Complex 12419.1
STMN1, STMN2, SPMIP9, STMN3 -> Complex 12420.1
ZNF133, PPP1R16A, SH2D4A -> Complex 12421.1
DCDC2B, HLA-DOA, FAT4, PCDH20, PCDHGA11 -> Complex 12422.1
OAT, GSTT2, GPT, MCCD1, LBH, THEM4, PDSS1, PDSS2, THEM5, GPT2 -> Complex 12423.1
CYP2J2, MAD2L1, PTPRR, MINDY2 -> Complex 12424.1
CD80, TEDC2, TUBE1, TUBD1 -> Complex 12425.1
MMP2, TIMP2, MMP14 -> Complex 12426.1
PRR5, KCTD16, GIMAP1, KCTD12, ZFP69B -> Complex 12427.1
TPD52L2, TPD52, TPD52L1, TPD52L3 -> Complex 12428.1
ERCC2, ERCC3, ERCC5, GTF2H1, CDK7, CCNH, MNAT1, GTF2H2, GTF2H3, COTL1, Q6P1K8, GTF2H5, GTF2H4 -> Complex 12429.1
SOX17, HOMER3 -> Complex 12430.1
UBE2Q2, HEBP1 -> Complex 12431.1
WNT5B, TMEM45A -> Complex 12432.1
TECPR2, DNAJB5, VPS41, TGFBRAP1, VPS33A, VPS39, GGTLC1, VPS16, VPS11, CACYBP, VPS18 -> Complex 12433.1
EFCAB7, TTC23, IQCE, TTC23L -> Complex 12434.1
PALM3, PPP1R16A -> Complex 12435.1
AQP9, SPATA19, CCDC126, MFF -> Complex 12436.1
HMGB1, SP100, ZNF706 -> Complex 12437.1
TRIAP1, AMN1, PRELID3A, PRELID3B -> Complex 12438.1
GJA8, PSME2 -> Complex 12439.1
HECTD4, GRIA3, GRIA4, CCPG1, SLC22A13 -> Complex 12440.1
